MNS1 (meiosis-specific nuclear structural 1)
Signalling relations curated in SPIKE. Organism: Homo sapiens.

Interacts with: EWSR1 (Y2H) [PMID 16189514, 17145710]